A drug

[Properties]
Formula: C693H1118N178O203S7
Exact mass: 15406.0677
Mol weight: 15415.83

[Efficacy]
Antineoplastic, Immunostimulant, Biological response modifier

[Targets]
IL2RA (CD25)
IL2RB (CD122)
IL2RG (CD132)

[Pathways of the targets]
Cytokine-cytokine receptor interaction (hsa04060)
JAK-STAT signaling pathway (hsa04630)

The drug described above: Celmoleukin (genetical recombination) (JP18)
KEGG drug D02743
Also called: Celmoleukin (INN); Celeuk (TN)

[Classification]
Target-based classification of drugs > Signaling molecules and receptors > Cytokine receptors > Interleukin receptors > IL2RA (CD25)
Target-based classification of drugs > Signaling molecules and receptors > Cytokine receptors > Interleukin receptors > IL2RB (CD122)
Target-based classification of drugs > Signaling molecules and receptors > Cytokine receptors > Interleukin receptors > IL2RG (CD132)
Drugs listed in the Japanese Pharmacopoeia > Chemicals

[Comment]
recombinant interleukin 2

[Cross-references]
CAS: 94218-72-1
PubChem: 17396906
